CIMAP1B (Homo sapiens): relations recorded in Comparative Toxicogenomics Database
This database curates links between chemicals and genes. Its gene-to-gene pairs are inferred by rule, often only because both genes are linked to the same chemical, so the cited papers may not show a direct effect.

CIMAP1B has its expression controlled by NOG [PMID 27188386]; TGFB1 [PMID 30165855].
CIMAP1B is affected by 17beta-estradiol [PMID 30165855]; Lactic Acid [PMID 30851411]; all-trans-retinoic acid [PMID 33167477]; cyclosporin A [PMID 27989131]; dioxygen [PMID 26516004]; dorsomorphin [PMID 27188386]; doxorubicin [PMID 29803840]; entinostat [PMID 27188386]; iron dichloride [PMID 35984750]; mercury dibromide [PMID 26272509, 27188386]; ozone [PMID 35430440]; p-chloromercuribenzoic acid [PMID 26272509, 27188386]; phenylmercury acetate [PMID 26272509, 27188386]; triclosan [PMID 30510588]; valproic acid [PMID 29154799].